Schema: the antitubulogenic mechanism of SCU on diabetic retinopathy
Scutellarin Prevents Angiogenesis in Diabetic Retinopathy by Downregulating VEGF/ERK/FAK/Src Pathway Signaling. Lingli Long, et al. J Diabetes Res. 2019;2019:4875421. PMC6949683, F8

Schema: the antitubulogenic mechanism of SCU on diabetic retinopathy. SCU attenuates the retinal tubulogenesis induced by hyperglycemia and hypoxia, by decreasing the expression of VEGF and in turn suppressing the phosphorylation of FAK, Src, and ERK.

Candidate Homo sapiens genes, from OCR of the figure and alias matching: VEGFD, VEGFB, PGF, VEGFA, VEGFC, FLT1, FLT4, KDR, PTK2, MAPK3, MAPK1, SRC
